# HPr

Organism: Staphylococcus carnosus
Source: iPTMnet
Note: the organism is that of the substrates

Substrates (phosphorylation sites) (2):
- glcT (glucose PTS transporter transcription antiterminator GlcT): H105 (UniProt); PMID 10974121
- I6G40_RS04295 (PTS sugar transporter subunit IIA): H63 (UniProt); PMID 3064811
